epoxiconazole
Homo sapiens, Comparative Toxicogenomics Database, MeSH C109476

Epoxiconazole results in increased expression of mRNA:
- CYP51A1, DHCR7, FDFT1, HSD17B12, HSD17B7, LSS, MSMO1, NSDHL, SQLE, TM7SF2 (PMID 34182286)
- ANXA10, S100P (PMID 32194361)
- CYP1A1 (PMID 25233012)
- CYP3A4 (PMID 29294346)

Epoxiconazole results in decreased expression of mRNA:
- CYP1B1, HSD17B6, MSMO1, SC5D, SULT2B1 (PMID 34182286)
- ARG1, CYP7A1, G6PC1 (PMID 32194361)

Epoxiconazole results in increased expression of protein:
- CYP1A1, CYP3A4 (PMID 29294346)

Epoxiconazole results in decreased expression of protein:
- CYP2C19 (PMID 32194361)

Epoxiconazole results in decreased activity of protein:
- CYP51A1 (PMID 16989930)

Interactions in context:
- epoxiconazole inhibits the reaction [Metribolone results in increased activity of AR protein] (PMID 18324785)
- [prochloraz co-treated with epoxiconazole co-treated with cyproconazole] results in increased expression of CYP19A1 mRNA (PMID 25233012)
- 2-methyl-2H-pyrazole-3-carboxylic acid (2-methyl-4-o-tolylazophenyl)amide inhibits the reaction [epoxiconazole results in increased expression of CYP1A1 mRNA] (PMID 25233012)
- [fluxapyroxad co-treated with epoxiconazole] results in increased expression of CYP1A1 mRNA (PMID 29294346)
- [fluxapyroxad co-treated with epoxiconazole] results in increased expression of CYP1A1 protein (PMID 29294346)
- [fluxapyroxad co-treated with epoxiconazole] results in increased expression of CYP2B6 mRNA (PMID 29294346)
- [fluxapyroxad co-treated with epoxiconazole] results in increased expression of CYP2B6 protein (PMID 29294346)
- [fluxapyroxad co-treated with epoxiconazole] results in increased expression of CYP3A4 mRNA (PMID 29294346)
- [fluxapyroxad co-treated with epoxiconazole] results in increased expression of CYP3A4 protein (PMID 29294346)

Effects on cell and tissue processes:
- [epoxiconazole co-treated with fluxapyroxad] results in increased cell death, in Hepatocytes, Cell Line (PMID 29294346)
- epoxiconazole promotes the reaction [fluxapyroxad results in increased cell death], in Hep G2 Cells (PMID 29294346)
- epoxiconazole results in increased cell death, in Hep G2 Cells (PMID 29294346)
- fluxapyroxad promotes the reaction [epoxiconazole results in increased cell death], in Hep G2 Cells (PMID 29294346)
- epoxiconazole results in decreased estrogen biosynthetic process, in Adrenal Cortex, Cell Line, Tumor (PMID 20132345)
- [tebuconazole co-treated with propiconazole co-treated with epoxiconazole] results in decreased estrogen biosynthetic process, in Adrenal Cortex, Cell Line, Tumor (PMID 20132345)
- epoxiconazole affects regulation of steroid biosynthetic process, in Adrenal Cortex, Cell Line, Tumor (PMID 26781511)
- epoxiconazole results in decreased testosterone biosynthetic process, in Adrenal Cortex, Cell Line, Tumor (PMID 20132345)
- [tebuconazole co-treated with propiconazole co-treated with epoxiconazole] results in decreased testosterone biosynthetic process, in Adrenal Cortex, Cell Line, Tumor (PMID 20132345)
- epoxiconazole affects triglyceride metabolic process, in Liver, Cell Line, Tumor (PMID 32810590)
- [epoxiconazole affects triglyceride metabolic process] which results in increased abundance of Triglycerides, in Liver, Cell Line, Tumor (PMID 32810590)
